MIBiG BGC0000856: ectoine

Organism: Methylophaga thalassica (NCBI taxon 40223)
Biosynthetic class: other
Locus: EU315062.1
Annotation: completeness unknown, quality questionable.

Compounds
ectoine: C6H10N2O2, 142.0742 Da; SMILES CC1=NCC[C@H](N1)C(=O)O; database ids pubchem:126041

Genes, in cluster order
ectA (ABY40739.1; 169 aa, + strand): L-2,4-diaminobutyric acid acetyltransferase
ectB (ABY40740.1; 445 aa, + strand): L-2,4-diaminobutyrate aminotransferase. predicted role: biosynthetic, additional; domain order Aminotran_3
ectC (ABY40741.1; 134 aa, + strand): ectoine synthase. predicted role: biosynthetic; domains ectoine_synt
ask (ABY40742.1; 438 aa, + strand): aspartokinase

References: doi:10.1007/s00792-011-0396-x